Taz1p (UniProt N1NWI7) (part 1 of 35)

Organism: Saccharomyces cerevisiae S288C
General function: phospholipid metabolic process

Reactions:
2-MLCL(16:0/16:0/16:0/0:0) => CL(16:0/16:0/16:0/16:0)
2-MLCL(16:0/16:0/16:0/0:0) => CL(14:0/14:0/14:0/16:0)
2-MLCL(16:0/14:0/14:0/0:0) => CL(14:0/14:0/14:0/16:0)
2-MLCL(16:0/14:0/14:0/0:0) => CL(16:0/16:0/16:0/16:0)
2-MLCL(16:0/16:0/16:0/0:0) => CL(10:0/10:0/10:0/28:0)
2-MLCL(16:0/16:0/16:0/0:0) => CL(10:0/10:0/12:0/26:0)
2-MLCL(16:0/16:0/16:0/0:0) => CL(10:0/10:0/12:0/28:0)
2-MLCL(16:0/16:0/16:0/0:0) => CL(10:0/10:0/12:0/28:1(11Z))
2-MLCL(16:0/16:0/16:0/0:0) => CL(10:0/10:0/12:0/28:1(9Z))
2-MLCL(16:0/16:0/16:0/0:0) => CL(10:0/10:0/12:0/30:0)
2-MLCL(16:0/16:0/16:0/0:0) => CL(10:0/10:0/14:0/24:0)
2-MLCL(16:0/16:0/16:0/0:0) => CL(10:0/10:0/14:0/26:0)
2-MLCL(16:0/16:0/16:0/0:0) => CL(10:0/10:0/14:0/26:1(11Z))
2-MLCL(16:0/16:0/16:0/0:0) => CL(10:0/10:0/14:0/26:1(9Z))
2-MLCL(16:0/16:0/16:0/0:0) => CL(10:0/10:0/14:0/28:0)
2-MLCL(16:0/16:0/16:0/0:0) => CL(10:0/10:0/14:0/28:1(11Z))
2-MLCL(10:0/10:0/28:0/0:0) => CL(10:0/10:0/10:0/28:0)
2-MLCL(10:0/10:0/30:0/0:0) => CL(10:0/10:0/10:0/30:0)
2-MLCL(10:0/12:0/26:0/0:0) => CL(10:0/10:0/12:0/26:0)
2-MLCL(10:0/12:0/28:0/0:0) => CL(10:0/10:0/12:0/28:0)
2-MLCL(10:0/10:0/12:0/0:0) => CL(10:0/10:0/12:0/28:1(11Z))
2-MLCL(10:0/10:0/12:0/0:0) => CL(10:0/10:0/12:0/28:1(9Z))
2-MLCL(10:0/12:0/30:0/0:0) => CL(10:0/10:0/12:0/30:0)
2-MLCL(10:0/14:0/24:0/0:0) => CL(10:0/10:0/14:0/24:0)
2-MLCL(10:0/14:0/26:0/0:0) => CL(10:0/10:0/14:0/26:0)
2-MLCL(10:0/10:0/14:0/0:0) => CL(10:0/10:0/14:0/26:1(11Z))
2-MLCL(10:0/10:0/14:0/0:0) => CL(10:0/10:0/14:0/26:1(9Z))
2-MLCL(10:0/14:0/28:0/0:0) => CL(10:0/10:0/14:0/28:0)
2-MLCL(10:0/10:0/14:0/0:0) => CL(10:0/10:0/14:0/28:1(11Z))
2-MLCL(10:0/10:0/14:0/0:0) => CL(10:0/10:0/14:0/28:1(9Z))
2-MLCL(10:0/14:0/30:0/0:0) => CL(10:0/10:0/14:0/30:0)
2-MLCL(16:0/16:0/16:0/0:0) => CL(10:0/10:0/14:1(11Z)/26:0)
2-MLCL(16:0/16:0/16:0/0:0) => CL(10:0/10:0/14:1(11Z)/26:1(11Z))
2-MLCL(16:0/16:0/16:0/0:0) => CL(10:0/10:0/14:1(11Z)/26:1(9Z))
2-MLCL(16:0/16:0/16:0/0:0) => CL(10:0/10:0/14:1(11Z)/28:0)
2-MLCL(16:0/16:0/16:0/0:0) => CL(10:0/10:0/14:1(11Z)/28:1(11Z))
2-MLCL(16:0/16:0/16:0/0:0) => CL(10:0/10:0/14:1(11Z)/28:1(9Z))
2-MLCL(16:0/16:0/16:0/0:0) => CL(10:0/10:0/14:1(11Z)/30:0)
2-MLCL(10:0/10:0/14:1(9Z)/0:0) => CL(10:0/10:0/14:1(9Z)/26:0)
2-MLCL(10:0/10:0/14:1(9Z)/0:0) => CL(10:0/10:0/14:1(9Z)/26:1(11Z))
2-MLCL(10:0/10:0/14:1(9Z)/0:0) => CL(10:0/10:0/14:1(9Z)/26:1(9Z))
2-MLCL(10:0/10:0/14:1(9Z)/0:0) => CL(10:0/10:0/14:1(9Z)/28:0)
2-MLCL(10:0/10:0/14:1(9Z)/0:0) => CL(10:0/10:0/14:1(9Z)/28:1(11Z))
2-MLCL(10:0/10:0/14:1(9Z)/0:0) => CL(10:0/10:0/14:1(9Z)/28:1(9Z))
2-MLCL(10:0/10:0/14:1(9Z)/0:0) => CL(10:0/10:0/14:1(9Z)/30:0)
2-MLCL(10:0/15:0/25:0/0:0) => CL(10:0/10:0/15:0/25:0)
2-MLCL(16:0/16:0/16:0/0:0) => CL(10:0/10:0/15:0/25:1(11Z))
2-MLCL(16:0/16:0/16:0/0:0) => CL(10:0/10:0/15:0/25:1(9Z))
2-MLCL(10:0/15:0/27:0/0:0) => CL(10:0/10:0/15:0/27:0)
2-MLCL(16:0/16:0/16:0/0:0) => CL(10:0/10:0/15:0/27:1(11Z))
2-MLCL(16:0/16:0/16:0/0:0) => CL(10:0/10:0/15:0/27:1(9Z))
2-MLCL(10:0/15:0/29:0/0:0) => CL(10:0/10:0/15:0/29:0)
2-MLCL(16:0/16:0/16:0/0:0) => CL(10:0/10:0/15:1(11Z)/25:0)
2-MLCL(16:0/16:0/16:0/0:0) => CL(10:0/10:0/15:1(11Z)/25:1(11Z))
2-MLCL(16:0/16:0/16:0/0:0) => CL(10:0/10:0/15:1(11Z)/25:1(9Z))
2-MLCL(16:0/16:0/16:0/0:0) => CL(10:0/10:0/15:1(11Z)/27:0)
2-MLCL(16:0/16:0/16:0/0:0) => CL(10:0/10:0/15:1(11Z)/27:1(11Z))
2-MLCL(16:0/16:0/16:0/0:0) => CL(10:0/10:0/15:1(11Z)/27:1(9Z))
2-MLCL(16:0/16:0/16:0/0:0) => CL(10:0/10:0/15:1(11Z)/29:0)
2-MLCL(16:0/16:0/16:0/0:0) => CL(10:0/10:0/15:1(9Z)/25:0)
2-MLCL(16:0/16:0/16:0/0:0) => CL(10:0/10:0/15:1(9Z)/25:1(11Z))
2-MLCL(16:0/16:0/16:0/0:0) => CL(10:0/10:0/15:1(9Z)/25:1(9Z))
2-MLCL(16:0/16:0/16:0/0:0) => CL(10:0/10:0/15:1(9Z)/27:0)
2-MLCL(16:0/16:0/16:0/0:0) => CL(10:0/10:0/15:1(9Z)/27:1(11Z))
2-MLCL(16:0/16:0/16:0/0:0) => CL(10:0/10:0/15:1(9Z)/27:1(9Z))
2-MLCL(16:0/16:0/16:0/0:0) => CL(10:0/10:0/15:1(9Z)/29:0)
2-MLCL(10:0/16:0/22:0/0:0) => CL(10:0/10:0/16:0/22:0)
2-MLCL(10:0/16:0/24:0/0:0) => CL(10:0/10:0/16:0/24:0)
2-MLCL(10:0/10:0/16:0/0:0) => CL(10:0/10:0/16:0/24:1(11Z))
2-MLCL(10:0/10:0/16:0/0:0) => CL(10:0/10:0/16:0/24:1(9Z))
2-MLCL(10:0/16:0/26:0/0:0) => CL(10:0/10:0/16:0/26:0)
2-MLCL(10:0/10:0/16:0/0:0) => CL(10:0/10:0/16:0/26:1(11Z))
2-MLCL(10:0/10:0/16:0/0:0) => CL(10:0/10:0/16:0/26:1(9Z))
2-MLCL(10:0/16:0/28:0/0:0) => CL(10:0/10:0/16:0/28:0)
2-MLCL(10:0/10:0/16:0/0:0) => CL(10:0/10:0/16:0/28:1(11Z))
2-MLCL(10:0/10:0/16:0/0:0) => CL(10:0/10:0/16:0/28:1(9Z))
2-MLCL(10:0/16:0/30:0/0:0) => CL(10:0/10:0/16:0/30:0)
2-MLCL(16:0/16:0/16:0/0:0) => CL(10:0/10:0/16:1(11Z)/24:0)
2-MLCL(16:0/16:0/16:0/0:0) => CL(10:0/10:0/16:1(11Z)/24:1(11Z))
2-MLCL(16:0/16:0/16:0/0:0) => CL(10:0/10:0/16:1(11Z)/24:1(9Z))
2-MLCL(16:0/16:0/16:0/0:0) => CL(10:0/10:0/16:1(11Z)/26:0)
2-MLCL(16:0/16:0/16:0/0:0) => CL(10:0/10:0/16:1(11Z)/26:1(11Z))
2-MLCL(16:0/16:0/16:0/0:0) => CL(10:0/10:0/16:1(11Z)/26:1(9Z))
2-MLCL(16:0/16:0/16:0/0:0) => CL(10:0/10:0/16:1(11Z)/28:0)
2-MLCL(16:0/16:0/16:0/0:0) => CL(10:0/10:0/16:1(11Z)/28:1(11Z))
2-MLCL(16:0/16:0/16:0/0:0) => CL(10:0/10:0/16:1(11Z)/28:1(9Z))
2-MLCL(16:0/16:0/16:0/0:0) => CL(10:0/10:0/16:1(11Z)/30:0)
2-MLCL(10:0/10:0/16:1(9Z)/0:0) => CL(10:0/10:0/16:1(9Z)/24:0)
2-MLCL(10:0/10:0/16:1(9Z)/0:0) => CL(10:0/10:0/16:1(9Z)/24:1(11Z))
2-MLCL(10:0/10:0/16:1(9Z)/0:0) => CL(10:0/10:0/16:1(9Z)/24:1(9Z))
2-MLCL(10:0/10:0/16:1(9Z)/0:0) => CL(10:0/10:0/16:1(9Z)/26:0)
2-MLCL(10:0/10:0/16:1(9Z)/0:0) => CL(10:0/10:0/16:1(9Z)/26:1(11Z))
2-MLCL(10:0/10:0/16:1(9Z)/0:0) => CL(10:0/10:0/16:1(9Z)/26:1(9Z))
2-MLCL(10:0/10:0/16:1(9Z)/0:0) => CL(10:0/10:0/16:1(9Z)/28:0)
2-MLCL(10:0/10:0/16:1(9Z)/0:0) => CL(10:0/10:0/16:1(9Z)/28:1(11Z))
2-MLCL(10:0/10:0/16:1(9Z)/0:0) => CL(10:0/10:0/16:1(9Z)/28:1(9Z))
2-MLCL(10:0/10:0/16:1(9Z)/0:0) => CL(10:0/10:0/16:1(9Z)/30:0)
2-MLCL(10:0/18:0/20:0/0:0) => CL(10:0/10:0/18:0/20:0)
2-MLCL(10:0/18:0/22:0/0:0) => CL(10:0/10:0/18:0/22:0)
2-MLCL(10:0/10:0/18:0/0:0) => CL(10:0/10:0/18:0/22:1(11Z))
2-MLCL(10:0/10:0/18:0/0:0) => CL(10:0/10:0/18:0/22:1(9Z))
2-MLCL(10:0/18:0/24:0/0:0) => CL(10:0/10:0/18:0/24:0)
2-MLCL(10:0/10:0/18:0/0:0) => CL(10:0/10:0/18:0/24:1(11Z))
2-MLCL(10:0/10:0/18:0/0:0) => CL(10:0/10:0/18:0/24:1(9Z))
2-MLCL(10:0/18:0/26:0/0:0) => CL(10:0/10:0/18:0/26:0)
2-MLCL(10:0/10:0/18:0/0:0) => CL(10:0/10:0/18:0/26:1(11Z))
2-MLCL(10:0/10:0/18:0/0:0) => CL(10:0/10:0/18:0/26:1(9Z))
2-MLCL(10:0/18:0/28:0/0:0) => CL(10:0/10:0/18:0/28:0)
2-MLCL(10:0/10:0/18:0/0:0) => CL(10:0/10:0/18:0/28:1(11Z))
2-MLCL(10:0/10:0/18:0/0:0) => CL(10:0/10:0/18:0/28:1(9Z))
2-MLCL(10:0/10:0/18:0/0:0) => CL(10:0/10:0/18:0/30:0)
2-MLCL(16:0/16:0/16:0/0:0) => CL(10:0/10:0/18:1(11Z)/22:0)
2-MLCL(16:0/16:0/16:0/0:0) => CL(10:0/10:0/18:1(11Z)/22:1(11Z))
2-MLCL(16:0/16:0/16:0/0:0) => CL(10:0/10:0/18:1(11Z)/22:1(9Z))
2-MLCL(16:0/16:0/16:0/0:0) => CL(10:0/10:0/18:1(11Z)/24:0)
2-MLCL(16:0/16:0/16:0/0:0) => CL(10:0/10:0/18:1(11Z)/24:1(11Z))
2-MLCL(16:0/16:0/16:0/0:0) => CL(10:0/10:0/18:1(11Z)/24:1(9Z))
2-MLCL(16:0/16:0/16:0/0:0) => CL(10:0/10:0/18:1(11Z)/26:0)
2-MLCL(16:0/16:0/16:0/0:0) => CL(10:0/10:0/18:1(11Z)/26:1(11Z))
2-MLCL(16:0/16:0/16:0/0:0) => CL(10:0/10:0/18:1(11Z)/26:1(9Z))
2-MLCL(16:0/16:0/16:0/0:0) => CL(10:0/10:0/18:1(11Z)/28:0)
2-MLCL(16:0/16:0/16:0/0:0) => CL(10:0/10:0/18:1(11Z)/28:1(11Z))
2-MLCL(16:0/16:0/16:0/0:0) => CL(10:0/10:0/18:1(11Z)/28:1(9Z))
2-MLCL(16:0/16:0/16:0/0:0) => CL(10:0/10:0/18:1(11Z)/30:0)
2-MLCL(10:0/10:0/18:1(9Z)/0:0) => CL(10:0/10:0/18:1(9Z)/22:0)
2-MLCL(10:0/10:0/18:1(9Z)/0:0) => CL(10:0/10:0/18:1(9Z)/22:1(11Z))
2-MLCL(10:0/10:0/18:1(9Z)/0:0) => CL(10:0/10:0/18:1(9Z)/22:1(9Z))
2-MLCL(10:0/10:0/18:1(9Z)/0:0) => CL(10:0/10:0/18:1(9Z)/24:0)
2-MLCL(10:0/10:0/18:1(9Z)/0:0) => CL(10:0/10:0/18:1(9Z)/24:1(11Z))
2-MLCL(10:0/10:0/18:1(9Z)/0:0) => CL(10:0/10:0/18:1(9Z)/24:1(9Z))
2-MLCL(10:0/10:0/18:1(9Z)/0:0) => CL(10:0/10:0/18:1(9Z)/26:0)
2-MLCL(10:0/10:0/18:1(9Z)/0:0) => CL(10:0/10:0/18:1(9Z)/26:1(11Z))
2-MLCL(10:0/10:0/18:1(9Z)/0:0) => CL(10:0/10:0/18:1(9Z)/26:1(9Z))
2-MLCL(10:0/10:0/18:1(9Z)/0:0) => CL(10:0/10:0/18:1(9Z)/28:0)
2-MLCL(10:0/10:0/18:1(9Z)/0:0) => CL(10:0/10:0/18:1(9Z)/28:1(11Z))
2-MLCL(10:0/10:0/18:1(9Z)/0:0) => CL(10:0/10:0/18:1(9Z)/28:1(9Z))
2-MLCL(10:0/10:0/18:1(9Z)/0:0) => CL(10:0/10:0/18:1(9Z)/30:0)
2-MLCL(10:0/10:0/20:0/0:0) => CL(10:0/10:0/20:0/20:1(11Z))
2-MLCL(10:0/10:0/20:0/0:0) => CL(10:0/10:0/20:0/20:1(13Z))
2-MLCL(10:0/20:0/22:0/0:0) => CL(10:0/10:0/20:0/22:0)
2-MLCL(10:0/10:0/20:0/0:0) => CL(10:0/10:0/20:0/22:1(11Z))
2-MLCL(10:0/10:0/20:0/0:0) => CL(10:0/10:0/20:0/22:1(9Z))
2-MLCL(10:0/20:0/24:0/0:0) => CL(10:0/10:0/20:0/24:0)
2-MLCL(10:0/10:0/20:0/0:0) => CL(10:0/10:0/20:0/24:1(11Z))
2-MLCL(10:0/10:0/20:0/0:0) => CL(10:0/10:0/20:0/24:1(9Z))
2-MLCL(10:0/20:0/26:0/0:0) => CL(10:0/10:0/20:0/26:0)
2-MLCL(10:0/10:0/20:0/0:0) => CL(10:0/10:0/20:0/26:1(11Z))
2-MLCL(10:0/10:0/20:0/0:0) => CL(10:0/10:0/20:0/26:1(9Z))
2-MLCL(10:0/10:0/20:0/0:0) => CL(10:0/10:0/20:0/28:0)
2-MLCL(10:0/10:0/20:0/0:0) => CL(10:0/10:0/20:0/28:1(11Z))
2-MLCL(10:0/10:0/20:0/0:0) => CL(10:0/10:0/20:0/28:1(9Z))
2-MLCL(10:0/10:0/20:0/0:0) => CL(10:0/10:0/20:0/30:0)
2-MLCL(10:0/10:0/20:1(11Z)/0:0) => CL(10:0/10:0/20:1(11Z)/22:0)
2-MLCL(10:0/10:0/20:1(11Z)/0:0) => CL(10:0/10:0/20:1(11Z)/22:1(11Z))
2-MLCL(10:0/10:0/20:1(11Z)/0:0) => CL(10:0/10:0/20:1(11Z)/22:1(9Z))
2-MLCL(10:0/10:0/20:1(11Z)/0:0) => CL(10:0/10:0/20:1(11Z)/24:0)
2-MLCL(10:0/10:0/20:1(11Z)/0:0) => CL(10:0/10:0/20:1(11Z)/24:1(11Z))
2-MLCL(10:0/10:0/20:1(11Z)/0:0) => CL(10:0/10:0/20:1(11Z)/24:1(9Z))
2-MLCL(10:0/10:0/20:1(11Z)/0:0) => CL(10:0/10:0/20:1(11Z)/26:0)
2-MLCL(10:0/10:0/20:1(11Z)/0:0) => CL(10:0/10:0/20:1(11Z)/26:1(11Z))
2-MLCL(10:0/10:0/20:1(11Z)/0:0) => CL(10:0/10:0/20:1(11Z)/26:1(9Z))
2-MLCL(10:0/10:0/20:1(11Z)/0:0) => CL(10:0/10:0/20:1(11Z)/28:0)
2-MLCL(10:0/10:0/20:1(11Z)/0:0) => CL(10:0/10:0/20:1(11Z)/28:1(11Z))
2-MLCL(10:0/10:0/20:1(11Z)/0:0) => CL(10:0/10:0/20:1(11Z)/28:1(9Z))
2-MLCL(10:0/10:0/20:1(11Z)/0:0) => CL(10:0/10:0/20:1(11Z)/30:0)
2-MLCL(16:0/16:0/16:0/0:0) => CL(10:0/10:0/20:1(13Z)/22:0)
2-MLCL(16:0/16:0/16:0/0:0) => CL(10:0/10:0/20:1(13Z)/22:1(11Z))
2-MLCL(16:0/16:0/16:0/0:0) => CL(10:0/10:0/20:1(13Z)/22:1(9Z))
2-MLCL(16:0/16:0/16:0/0:0) => CL(10:0/10:0/20:1(13Z)/24:0)
2-MLCL(16:0/16:0/16:0/0:0) => CL(10:0/10:0/20:1(13Z)/24:1(11Z))
2-MLCL(16:0/16:0/16:0/0:0) => CL(10:0/10:0/20:1(13Z)/24:1(9Z))
2-MLCL(16:0/16:0/16:0/0:0) => CL(10:0/10:0/20:1(13Z)/26:0)
2-MLCL(16:0/16:0/16:0/0:0) => CL(10:0/10:0/20:1(13Z)/26:1(11Z))
2-MLCL(16:0/16:0/16:0/0:0) => CL(10:0/10:0/20:1(13Z)/26:1(9Z))
2-MLCL(16:0/16:0/16:0/0:0) => CL(10:0/10:0/20:1(13Z)/28:0)
2-MLCL(16:0/16:0/16:0/0:0) => CL(10:0/10:0/20:1(13Z)/28:1(11Z))
2-MLCL(16:0/16:0/16:0/0:0) => CL(10:0/10:0/20:1(13Z)/28:1(9Z))
2-MLCL(16:0/16:0/16:0/0:0) => CL(10:0/10:0/20:1(13Z)/30:0)
2-MLCL(10:0/10:0/22:0/0:0) => CL(10:0/10:0/22:0/22:1(11Z))
2-MLCL(10:0/10:0/22:0/0:0) => CL(10:0/10:0/22:0/22:1(9Z))
2-MLCL(10:0/22:0/24:0/0:0) => CL(10:0/10:0/22:0/24:0)
2-MLCL(10:0/10:0/22:0/0:0) => CL(10:0/10:0/22:0/24:1(11Z))
2-MLCL(10:0/10:0/22:0/0:0) => CL(10:0/10:0/22:0/24:1(9Z))
2-MLCL(10:0/10:0/22:0/0:0) => CL(10:0/10:0/22:0/26:0)
2-MLCL(10:0/10:0/22:0/0:0) => CL(10:0/10:0/22:0/26:1(11Z))
2-MLCL(10:0/10:0/22:0/0:0) => CL(10:0/10:0/22:0/26:1(9Z))
2-MLCL(10:0/10:0/22:0/0:0) => CL(10:0/10:0/22:0/28:0)
2-MLCL(10:0/10:0/22:0/0:0) => CL(10:0/10:0/22:0/28:1(11Z))
2-MLCL(10:0/10:0/22:0/0:0) => CL(10:0/10:0/22:0/28:1(9Z))
2-MLCL(10:0/10:0/22:0/0:0) => CL(10:0/10:0/22:0/30:0)
2-MLCL(16:0/16:0/16:0/0:0) => CL(10:0/10:0/22:1(11Z)/24:0)
2-MLCL(16:0/16:0/16:0/0:0) => CL(10:0/10:0/22:1(11Z)/24:1(11Z))
2-MLCL(16:0/16:0/16:0/0:0) => CL(10:0/10:0/22:1(11Z)/24:1(9Z))
2-MLCL(16:0/16:0/16:0/0:0) => CL(10:0/10:0/22:1(11Z)/26:0)
2-MLCL(16:0/16:0/16:0/0:0) => CL(10:0/10:0/22:1(11Z)/26:1(11Z))
2-MLCL(16:0/16:0/16:0/0:0) => CL(10:0/10:0/22:1(11Z)/26:1(9Z))
2-MLCL(16:0/16:0/16:0/0:0) => CL(10:0/10:0/22:1(11Z)/28:0)
2-MLCL(16:0/16:0/16:0/0:0) => CL(10:0/10:0/22:1(11Z)/28:1(11Z))
2-MLCL(16:0/16:0/16:0/0:0) => CL(10:0/10:0/22:1(11Z)/28:1(9Z))
2-MLCL(16:0/16:0/16:0/0:0) => CL(10:0/10:0/22:1(11Z)/30:0)
2-MLCL(16:0/16:0/16:0/0:0) => CL(10:0/10:0/22:1(9Z)/24:0)
2-MLCL(16:0/16:0/16:0/0:0) => CL(10:0/10:0/22:1(9Z)/24:1(11Z))
2-MLCL(16:0/16:0/16:0/0:0) => CL(10:0/10:0/22:1(9Z)/24:1(9Z))
2-MLCL(16:0/16:0/16:0/0:0) => CL(10:0/10:0/22:1(9Z)/26:0)
2-MLCL(16:0/16:0/16:0/0:0) => CL(10:0/10:0/22:1(9Z)/26:1(11Z))
2-MLCL(16:0/16:0/16:0/0:0) => CL(10:0/10:0/22:1(9Z)/26:1(9Z))
2-MLCL(16:0/16:0/16:0/0:0) => CL(10:0/10:0/22:1(9Z)/28:0)
2-MLCL(16:0/16:0/16:0/0:0) => CL(10:0/10:0/22:1(9Z)/28:1(11Z))
2-MLCL(16:0/16:0/16:0/0:0) => CL(10:0/10:0/22:1(9Z)/28:1(9Z))
2-MLCL(16:0/16:0/16:0/0:0) => CL(10:0/10:0/22:1(9Z)/30:0)
2-MLCL(16:0/16:0/16:0/0:0) => CL(10:0/10:0/23:1(11Z)/25:0)
2-MLCL(16:0/16:0/16:0/0:0) => CL(10:0/10:0/23:1(11Z)/25:1(11Z))
2-MLCL(16:0/16:0/16:0/0:0) => CL(10:0/10:0/23:1(11Z)/25:1(9Z))
2-MLCL(16:0/16:0/16:0/0:0) => CL(10:0/10:0/23:1(11Z)/27:0)
2-MLCL(16:0/16:0/16:0/0:0) => CL(10:0/10:0/23:1(11Z)/27:1(11Z))
2-MLCL(16:0/16:0/16:0/0:0) => CL(10:0/10:0/23:1(11Z)/27:1(9Z))
2-MLCL(16:0/16:0/16:0/0:0) => CL(10:0/10:0/23:1(11Z)/29:0)
2-MLCL(10:0/10:0/23:1(9Z)/0:0) => CL(10:0/10:0/23:1(9Z)/25:0)
2-MLCL(10:0/10:0/23:1(9Z)/0:0) => CL(10:0/10:0/23:1(9Z)/25:1(11Z))
2-MLCL(10:0/10:0/23:1(9Z)/0:0) => CL(10:0/10:0/23:1(9Z)/25:1(9Z))
2-MLCL(10:0/10:0/23:1(9Z)/0:0) => CL(10:0/10:0/23:1(9Z)/27:0)
2-MLCL(10:0/10:0/23:1(9Z)/0:0) => CL(10:0/10:0/23:1(9Z)/27:1(11Z))
2-MLCL(10:0/10:0/23:1(9Z)/0:0) => CL(10:0/10:0/23:1(9Z)/27:1(9Z))
2-MLCL(10:0/10:0/23:1(9Z)/0:0) => CL(10:0/10:0/23:1(9Z)/29:0)
2-MLCL(10:0/10:0/24:0/0:0) => CL(10:0/10:0/24:0/26:0)
2-MLCL(10:0/10:0/24:0/0:0) => CL(10:0/10:0/24:0/26:1(11Z))
2-MLCL(10:0/10:0/24:0/0:0) => CL(10:0/10:0/24:0/26:1(9Z))
2-MLCL(10:0/10:0/24:0/0:0) => CL(10:0/10:0/24:0/28:0)
2-MLCL(10:0/10:0/24:0/0:0) => CL(10:0/10:0/24:0/28:1(11Z))
2-MLCL(10:0/10:0/24:0/0:0) => CL(10:0/10:0/24:0/28:1(9Z))
2-MLCL(16:0/16:0/16:0/0:0) => CL(10:0/10:0/24:1(11Z)/24:0)
2-MLCL(16:0/16:0/16:0/0:0) => CL(10:0/10:0/24:1(11Z)/26:0)
2-MLCL(16:0/16:0/16:0/0:0) => CL(10:0/10:0/24:1(11Z)/26:1(11Z))
2-MLCL(16:0/16:0/16:0/0:0) => CL(10:0/10:0/24:1(11Z)/26:1(9Z))
2-MLCL(16:0/16:0/16:0/0:0) => CL(10:0/10:0/24:1(11Z)/28:0)
2-MLCL(16:0/16:0/16:0/0:0) => CL(10:0/10:0/24:1(11Z)/28:1(11Z))
2-MLCL(16:0/16:0/16:0/0:0) => CL(10:0/10:0/24:1(11Z)/28:1(9Z))
2-MLCL(16:0/16:0/16:0/0:0) => CL(10:0/10:0/24:1(9Z)/24:0)
2-MLCL(16:0/16:0/16:0/0:0) => CL(10:0/10:0/24:1(9Z)/26:0)
2-MLCL(16:0/16:0/16:0/0:0) => CL(10:0/10:0/24:1(9Z)/26:1(11Z))
2-MLCL(16:0/16:0/16:0/0:0) => CL(10:0/10:0/24:1(9Z)/26:1(9Z))
2-MLCL(16:0/16:0/16:0/0:0) => CL(10:0/10:0/24:1(9Z)/28:0)
2-MLCL(16:0/16:0/16:0/0:0) => CL(10:0/10:0/24:1(9Z)/28:1(11Z))
2-MLCL(16:0/16:0/16:0/0:0) => CL(10:0/10:0/24:1(9Z)/28:1(9Z))
2-MLCL(10:0/10:0/25:0/0:0) => CL(10:0/10:0/25:0/25:1(11Z))
2-MLCL(10:0/10:0/25:0/0:0) => CL(10:0/10:0/25:0/25:1(9Z))
2-MLCL(10:0/10:0/25:0/0:0) => CL(10:0/10:0/25:0/27:0)
2-MLCL(10:0/10:0/25:0/0:0) => CL(10:0/10:0/25:0/27:1(11Z))
2-MLCL(10:0/10:0/25:0/0:0) => CL(10:0/10:0/25:0/27:1(9Z))
2-MLCL(16:0/16:0/16:0/0:0) => CL(10:0/10:0/25:1(11Z)/27:0)
2-MLCL(16:0/16:0/16:0/0:0) => CL(10:0/10:0/25:1(11Z)/27:1(11Z))
2-MLCL(16:0/16:0/16:0/0:0) => CL(10:0/10:0/25:1(11Z)/27:1(9Z))
2-MLCL(16:0/16:0/16:0/0:0) => CL(10:0/10:0/25:1(9Z)/27:0)
2-MLCL(16:0/16:0/16:0/0:0) => CL(10:0/10:0/25:1(9Z)/27:1(11Z))
2-MLCL(16:0/16:0/16:0/0:0) => CL(10:0/10:0/25:1(9Z)/27:1(9Z))
2-MLCL(10:0/10:0/26:0/0:0) => CL(10:0/10:0/26:0/26:1(11Z))
2-MLCL(10:0/10:0/26:0/0:0) => CL(10:0/10:0/26:0/26:1(9Z))
2-MLCL(12:0/12:0/24:0/0:0) => CL(10:0/12:0/12:0/24:0)
2-MLCL(12:0/12:0/26:0/0:0) => CL(10:0/12:0/12:0/26:0)
2-MLCL(10:0/12:0/12:0/0:0) => CL(10:0/12:0/12:0/26:1(11Z))
2-MLCL(10:0/12:0/12:0/0:0) => CL(10:0/12:0/12:0/26:1(9Z))
2-MLCL(12:0/12:0/28:0/0:0) => CL(10:0/12:0/12:0/28:0)
2-MLCL(10:0/12:0/12:0/0:0) => CL(10:0/12:0/12:0/28:1(11Z))
2-MLCL(10:0/12:0/12:0/0:0) => CL(10:0/12:0/12:0/28:1(9Z))
2-MLCL(12:0/12:0/30:0/0:0) => CL(10:0/12:0/12:0/30:0)
2-MLCL(12:0/14:0/22:0/0:0) => CL(10:0/12:0/14:0/22:0)
2-MLCL(12:0/14:0/24:0/0:0) => CL(10:0/12:0/14:0/24:0)
2-MLCL(10:0/12:0/14:0/0:0) => CL(10:0/12:0/14:0/24:1(11Z))
2-MLCL(10:0/12:0/14:0/0:0) => CL(10:0/12:0/14:0/24:1(9Z))
2-MLCL(12:0/14:0/26:0/0:0) => CL(10:0/12:0/14:0/26:0)
2-MLCL(10:0/12:0/14:0/0:0) => CL(10:0/12:0/14:0/26:1(11Z))
2-MLCL(10:0/12:0/14:0/0:0) => CL(10:0/12:0/14:0/26:1(9Z))
2-MLCL(12:0/14:0/28:0/0:0) => CL(10:0/12:0/14:0/28:0)
2-MLCL(10:0/12:0/14:0/0:0) => CL(10:0/12:0/14:0/28:1(11Z))
2-MLCL(10:0/12:0/14:0/0:0) => CL(10:0/12:0/14:0/28:1(9Z))
2-MLCL(12:0/14:0/30:0/0:0) => CL(10:0/12:0/14:0/30:0)
2-MLCL(16:0/16:0/16:0/0:0) => CL(10:0/12:0/14:1(11Z)/24:0)
2-MLCL(16:0/16:0/16:0/0:0) => CL(10:0/12:0/14:1(11Z)/24:1(11Z))
2-MLCL(16:0/16:0/16:0/0:0) => CL(10:0/12:0/14:1(11Z)/24:1(9Z))
2-MLCL(16:0/16:0/16:0/0:0) => CL(10:0/12:0/14:1(11Z)/26:0)
2-MLCL(16:0/16:0/16:0/0:0) => CL(10:0/12:0/14:1(11Z)/26:1(11Z))
2-MLCL(16:0/16:0/16:0/0:0) => CL(10:0/12:0/14:1(11Z)/26:1(9Z))
2-MLCL(16:0/16:0/16:0/0:0) => CL(10:0/12:0/14:1(11Z)/28:0)
2-MLCL(16:0/16:0/16:0/0:0) => CL(10:0/12:0/14:1(11Z)/28:1(11Z))
2-MLCL(16:0/16:0/16:0/0:0) => CL(10:0/12:0/14:1(11Z)/28:1(9Z))
2-MLCL(16:0/16:0/16:0/0:0) => CL(10:0/12:0/14:1(11Z)/30:0)
2-MLCL(10:0/12:0/14:1(9Z)/0:0) => CL(10:0/12:0/14:1(9Z)/24:0)
2-MLCL(10:0/12:0/14:1(9Z)/0:0) => CL(10:0/12:0/14:1(9Z)/24:1(11Z))
2-MLCL(10:0/12:0/14:1(9Z)/0:0) => CL(10:0/12:0/14:1(9Z)/24:1(9Z))
2-MLCL(10:0/12:0/14:1(9Z)/0:0) => CL(10:0/12:0/14:1(9Z)/26:0)
2-MLCL(10:0/12:0/14:1(9Z)/0:0) => CL(10:0/12:0/14:1(9Z)/26:1(11Z))
2-MLCL(10:0/12:0/14:1(9Z)/0:0) => CL(10:0/12:0/14:1(9Z)/26:1(9Z))
2-MLCL(10:0/12:0/14:1(9Z)/0:0) => CL(10:0/12:0/14:1(9Z)/28:0)
2-MLCL(10:0/12:0/14:1(9Z)/0:0) => CL(10:0/12:0/14:1(9Z)/28:1(11Z))
2-MLCL(10:0/12:0/14:1(9Z)/0:0) => CL(10:0/12:0/14:1(9Z)/28:1(9Z))
2-MLCL(10:0/12:0/14:1(9Z)/0:0) => CL(10:0/12:0/14:1(9Z)/30:0)
2-MLCL(16:0/16:0/16:0/0:0) => CL(10:0/12:0/15:0/23:1(11Z))
2-MLCL(16:0/16:0/16:0/0:0) => CL(10:0/12:0/15:0/23:1(9Z))
2-MLCL(12:0/15:0/25:0/0:0) => CL(10:0/12:0/15:0/25:0)
2-MLCL(16:0/16:0/16:0/0:0) => CL(10:0/12:0/15:0/25:1(11Z))
2-MLCL(16:0/16:0/16:0/0:0) => CL(10:0/12:0/15:0/25:1(9Z))
2-MLCL(12:0/15:0/27:0/0:0) => CL(10:0/12:0/15:0/27:0)
2-MLCL(16:0/16:0/16:0/0:0) => CL(10:0/12:0/15:0/27:1(11Z))
2-MLCL(16:0/16:0/16:0/0:0) => CL(10:0/12:0/15:0/27:1(9Z))
2-MLCL(12:0/15:0/29:0/0:0) => CL(10:0/12:0/15:0/29:0)
2-MLCL(16:0/16:0/16:0/0:0) => CL(10:0/12:0/15:1(11Z)/23:1(11Z))
2-MLCL(16:0/16:0/16:0/0:0) => CL(10:0/12:0/15:1(11Z)/23:1(9Z))
2-MLCL(16:0/16:0/16:0/0:0) => CL(10:0/12:0/15:1(11Z)/25:0)
2-MLCL(16:0/16:0/16:0/0:0) => CL(10:0/12:0/15:1(11Z)/25:1(11Z))
2-MLCL(16:0/16:0/16:0/0:0) => CL(10:0/12:0/15:1(11Z)/25:1(9Z))
2-MLCL(16:0/16:0/16:0/0:0) => CL(10:0/12:0/15:1(11Z)/27:0)
2-MLCL(16:0/16:0/16:0/0:0) => CL(10:0/12:0/15:1(11Z)/27:1(11Z))
2-MLCL(16:0/16:0/16:0/0:0) => CL(10:0/12:0/15:1(11Z)/27:1(9Z))
2-MLCL(16:0/16:0/16:0/0:0) => CL(10:0/12:0/15:1(11Z)/29:0)
2-MLCL(16:0/16:0/16:0/0:0) => CL(10:0/12:0/15:1(9Z)/23:1(11Z))
2-MLCL(16:0/16:0/16:0/0:0) => CL(10:0/12:0/15:1(9Z)/23:1(9Z))
2-MLCL(16:0/16:0/16:0/0:0) => CL(10:0/12:0/15:1(9Z)/25:0)
2-MLCL(16:0/16:0/16:0/0:0) => CL(10:0/12:0/15:1(9Z)/25:1(11Z))
2-MLCL(16:0/16:0/16:0/0:0) => CL(10:0/12:0/15:1(9Z)/25:1(9Z))
2-MLCL(16:0/16:0/16:0/0:0) => CL(10:0/12:0/15:1(9Z)/27:0)
2-MLCL(16:0/16:0/16:0/0:0) => CL(10:0/12:0/15:1(9Z)/27:1(11Z))
2-MLCL(16:0/16:0/16:0/0:0) => CL(10:0/12:0/15:1(9Z)/27:1(9Z))
2-MLCL(16:0/16:0/16:0/0:0) => CL(10:0/12:0/15:1(9Z)/29:0)
2-MLCL(12:0/16:0/20:0/0:0) => CL(10:0/12:0/16:0/20:0)
2-MLCL(12:0/16:0/22:0/0:0) => CL(10:0/12:0/16:0/22:0)
2-MLCL(10:0/12:0/16:0/0:0) => CL(10:0/12:0/16:0/22:1(11Z))
2-MLCL(10:0/12:0/16:0/0:0) => CL(10:0/12:0/16:0/22:1(9Z))
2-MLCL(12:0/16:0/24:0/0:0) => CL(10:0/12:0/16:0/24:0)
2-MLCL(10:0/12:0/16:0/0:0) => CL(10:0/12:0/16:0/24:1(11Z))
2-MLCL(10:0/12:0/16:0/0:0) => CL(10:0/12:0/16:0/24:1(9Z))
2-MLCL(12:0/16:0/26:0/0:0) => CL(10:0/12:0/16:0/26:0)
2-MLCL(10:0/12:0/16:0/0:0) => CL(10:0/12:0/16:0/26:1(11Z))
2-MLCL(10:0/12:0/16:0/0:0) => CL(10:0/12:0/16:0/26:1(9Z))
2-MLCL(12:0/16:0/28:0/0:0) => CL(10:0/12:0/16:0/28:0)
2-MLCL(10:0/12:0/16:0/0:0) => CL(10:0/12:0/16:0/28:1(11Z))
2-MLCL(10:0/12:0/16:0/0:0) => CL(10:0/12:0/16:0/28:1(9Z))
2-MLCL(10:0/12:0/16:0/0:0) => CL(10:0/12:0/16:0/30:0)
2-MLCL(16:0/16:0/16:0/0:0) => CL(10:0/12:0/16:1(11Z)/22:0)
2-MLCL(16:0/16:0/16:0/0:0) => CL(10:0/12:0/16:1(11Z)/22:1(11Z))
2-MLCL(16:0/16:0/16:0/0:0) => CL(10:0/12:0/16:1(11Z)/22:1(9Z))
2-MLCL(16:0/16:0/16:0/0:0) => CL(10:0/12:0/16:1(11Z)/24:0)
2-MLCL(16:0/16:0/16:0/0:0) => CL(10:0/12:0/16:1(11Z)/24:1(11Z))
2-MLCL(16:0/16:0/16:0/0:0) => CL(10:0/12:0/16:1(11Z)/24:1(9Z))
2-MLCL(16:0/16:0/16:0/0:0) => CL(10:0/12:0/16:1(11Z)/26:0)
2-MLCL(16:0/16:0/16:0/0:0) => CL(10:0/12:0/16:1(11Z)/26:1(11Z))
2-MLCL(16:0/16:0/16:0/0:0) => CL(10:0/12:0/16:1(11Z)/26:1(9Z))
2-MLCL(16:0/16:0/16:0/0:0) => CL(10:0/12:0/16:1(11Z)/28:0)
2-MLCL(16:0/16:0/16:0/0:0) => CL(10:0/12:0/16:1(11Z)/28:1(11Z))
2-MLCL(16:0/16:0/16:0/0:0) => CL(10:0/12:0/16:1(11Z)/28:1(9Z))
2-MLCL(16:0/16:0/16:0/0:0) => CL(10:0/12:0/16:1(11Z)/30:0)
2-MLCL(10:0/12:0/16:1(9Z)/0:0) => CL(10:0/12:0/16:1(9Z)/22:0)
2-MLCL(10:0/12:0/16:1(9Z)/0:0) => CL(10:0/12:0/16:1(9Z)/22:1(11Z))
2-MLCL(10:0/12:0/16:1(9Z)/0:0) => CL(10:0/12:0/16:1(9Z)/22:1(9Z))
2-MLCL(10:0/12:0/16:1(9Z)/0:0) => CL(10:0/12:0/16:1(9Z)/24:0)
2-MLCL(10:0/12:0/16:1(9Z)/0:0) => CL(10:0/12:0/16:1(9Z)/24:1(11Z))
2-MLCL(10:0/12:0/16:1(9Z)/0:0) => CL(10:0/12:0/16:1(9Z)/24:1(9Z))
2-MLCL(10:0/12:0/16:1(9Z)/0:0) => CL(10:0/12:0/16:1(9Z)/26:0)
2-MLCL(10:0/12:0/16:1(9Z)/0:0) => CL(10:0/12:0/16:1(9Z)/26:1(11Z))
2-MLCL(10:0/12:0/16:1(9Z)/0:0) => CL(10:0/12:0/16:1(9Z)/26:1(9Z))
2-MLCL(10:0/12:0/16:1(9Z)/0:0) => CL(10:0/12:0/16:1(9Z)/28:0)
2-MLCL(10:0/12:0/16:1(9Z)/0:0) => CL(10:0/12:0/16:1(9Z)/28:1(11Z))
2-MLCL(10:0/12:0/16:1(9Z)/0:0) => CL(10:0/12:0/16:1(9Z)/28:1(9Z))
2-MLCL(10:0/12:0/16:1(9Z)/0:0) => CL(10:0/12:0/16:1(9Z)/30:0)
2-MLCL(12:0/18:0/18:0/0:0) => CL(10:0/12:0/18:0/18:0)
2-MLCL(12:0/18:0/20:0/0:0) => CL(10:0/12:0/18:0/20:0)
2-MLCL(10:0/12:0/18:0/0:0) => CL(10:0/12:0/18:0/20:1(11Z))
2-MLCL(10:0/12:0/18:0/0:0) => CL(10:0/12:0/18:0/20:1(13Z))
2-MLCL(12:0/18:0/22:0/0:0) => CL(10:0/12:0/18:0/22:0)
2-MLCL(10:0/12:0/18:0/0:0) => CL(10:0/12:0/18:0/22:1(11Z))
2-MLCL(10:0/12:0/18:0/0:0) => CL(10:0/12:0/18:0/22:1(9Z))
2-MLCL(12:0/18:0/24:0/0:0) => CL(10:0/12:0/18:0/24:0)
2-MLCL(10:0/12:0/18:0/0:0) => CL(10:0/12:0/18:0/24:1(11Z))
2-MLCL(10:0/12:0/18:0/0:0) => CL(10:0/12:0/18:0/24:1(9Z))
2-MLCL(12:0/18:0/26:0/0:0) => CL(10:0/12:0/18:0/26:0)
2-MLCL(10:0/12:0/18:0/0:0) => CL(10:0/12:0/18:0/26:1(11Z))
2-MLCL(10:0/12:0/18:0/0:0) => CL(10:0/12:0/18:0/26:1(9Z))
2-MLCL(10:0/12:0/18:0/0:0) => CL(10:0/12:0/18:0/28:0)
2-MLCL(10:0/12:0/18:0/0:0) => CL(10:0/12:0/18:0/28:1(11Z))
2-MLCL(10:0/12:0/18:0/0:0) => CL(10:0/12:0/18:0/28:1(9Z))
2-MLCL(10:0/12:0/18:0/0:0) => CL(10:0/12:0/18:0/30:0)
2-MLCL(16:0/16:0/16:0/0:0) => CL(10:0/12:0/18:1(11Z)/20:0)
2-MLCL(16:0/16:0/16:0/0:0) => CL(10:0/12:0/18:1(11Z)/20:1(11Z))
2-MLCL(16:0/16:0/16:0/0:0) => CL(10:0/12:0/18:1(11Z)/20:1(13Z))
2-MLCL(16:0/16:0/16:0/0:0) => CL(10:0/12:0/18:1(11Z)/22:0)
2-MLCL(16:0/16:0/16:0/0:0) => CL(10:0/12:0/18:1(11Z)/22:1(11Z))
2-MLCL(16:0/16:0/16:0/0:0) => CL(10:0/12:0/18:1(11Z)/22:1(9Z))
2-MLCL(16:0/16:0/16:0/0:0) => CL(10:0/12:0/18:1(11Z)/24:0)
2-MLCL(16:0/16:0/16:0/0:0) => CL(10:0/12:0/18:1(11Z)/24:1(11Z))
2-MLCL(16:0/16:0/16:0/0:0) => CL(10:0/12:0/18:1(11Z)/24:1(9Z))
2-MLCL(16:0/16:0/16:0/0:0) => CL(10:0/12:0/18:1(11Z)/26:0)
2-MLCL(16:0/16:0/16:0/0:0) => CL(10:0/12:0/18:1(11Z)/26:1(11Z))
2-MLCL(16:0/16:0/16:0/0:0) => CL(10:0/12:0/18:1(11Z)/26:1(9Z))
2-MLCL(16:0/16:0/16:0/0:0) => CL(10:0/12:0/18:1(11Z)/28:0)
2-MLCL(16:0/16:0/16:0/0:0) => CL(10:0/12:0/18:1(11Z)/28:1(11Z))
2-MLCL(16:0/16:0/16:0/0:0) => CL(10:0/12:0/18:1(11Z)/28:1(9Z))
2-MLCL(16:0/16:0/16:0/0:0) => CL(10:0/12:0/18:1(11Z)/30:0)
2-MLCL(10:0/12:0/18:1(9Z)/0:0) => CL(10:0/12:0/18:1(9Z)/20:0)
2-MLCL(10:0/12:0/18:1(9Z)/0:0) => CL(10:0/12:0/18:1(9Z)/20:1(11Z))
2-MLCL(10:0/12:0/18:1(9Z)/0:0) => CL(10:0/12:0/18:1(9Z)/20:1(13Z))
2-MLCL(10:0/12:0/18:1(9Z)/0:0) => CL(10:0/12:0/18:1(9Z)/22:0)